Scly: innate immunity interactions
Curated in InnateDB. Organism: Mus musculus.

- Stat4 interacts with Scly (transcriptional regulation; Scly dna). chromatin immunoprecipitation array, CD4-positive helper T cell, PMID 19710469